Relations of Homo sapiens DIAPH1 in Comparative Toxicogenomics Database, through Pathway Commons
This database curates links between chemicals and genes. Its gene-to-gene pairs are inferred by rule, often only because both genes are linked to the same chemical, so the cited papers may not show a direct effect.

DIAPH1 has its expression controlled by INS [PMID 28628672].
DIAPH1 has its state changed by OGA.
DIAPH1 is affected by 1-chloro-2,4-dinitrobenzene; 17beta-estradiol [PMID 31614463]; 2,4,6-tribromophenol [PMID 31675489]; 2,4-dibromophenyl 2,4,6-tribromophenyl ether [PMID 31675489]; 2-palmitoylglycerol [PMID 37199045]; 3-isobutyl-1-methyl-7H-xanthine [PMID 28628672]; 3-methylcholanthrene [PMID 20348232]; 4,4'-sulfonyldiphenol [PMID 28628672]; Arsenic Trioxide [PMID 19128835]; CGP 52608 [PMID 28238834]; FR900359 [PMID 37730182]; Zinc deficiency [PMID 18356318]; all-trans-retinoic acid [PMID 33167477]; atrazine [PMID 22378314]; bis(2-ethylhexyl) phthalate [PMID 31163220]; bisphenol A [PMID 29275510, 31601247, 31675489, 34947998, 35817127, 37567409]; caffeine [PMID 35688186]; cisplatin [PMID 27594783]; dexamethasone [PMID 28628672]; dicrotophos [PMID 28302478]; enzyme inhibitor [PMID 23301498]; fulvestrant [PMID 31601247]; gallic acid [PMID 34408198]; indometacin [PMID 28628672]; ivermectin [PMID 32959892].
DIAPH1 is affected by nickel atom [PMID 25583101]; paracetamol [PMID 21420995]; piroxicam [PMID 21858171]; progesterone [PMID 18037150]; sodium arsenite [PMID 34032870]; sunitinib [PMID 31533062]; valproic acid [PMID 23179753, 25979313].
DIAPH1 is in a complex with AHR; RORA.